MNXR180618: R_Bc19

Reaction: L-Arginine_biomass = L-arginine
Not balanced or not checked.
Compounds:
- L-Arginine_biomass (MNXM527731; seedM:cpd29800)
- L-arginine (MNXM739527; chebi:32682), C6H15N4O2, charge 1, SMILES NC(=[NH2+])NCCC[C@H]([NH3+])C(=O)[O-]

The same reaction in each source database:
- ModelSEED rxn34286 (R_Bc19): L-Arginine = L-Arginine_biomass
